Reaction: Acetyl-CoA + 2-Hydroxyglutarate <-> Acetate + 2-Hydroxyglutaryl-CoA (SABIO-RK)